Organism: Homo sapiens
Source: CollecTRI2
Regulator class: DNA-binding transcription factor
Content: signed links from curated resources and from text mining of abstracts (ExTRI2); counts in brackets are statements of an increase or a decrease

Activated targets (43):
- ADAMTS1 (ADAM metallopeptidase with thrombospondin type 1 motif 1): ExTRI2; PMID 29337306
- ADAMTS5 (ADAM metallopeptidase with thrombospondin type 1 motif 5): ExTRI2 (2 up, 0 down); PMID 28224461, 25854584
- AKT1 (AKT serine/threonine kinase 1): ExTRI2; PMID 32927017
- ATP7B (ATPase copper transporting beta): ExTRI2; PMID 31596515, 30087448
- C5 (complement C5): ExTRI2; PMID 11266553
- CACNA1H (calcium voltage-gated channel subunit alpha1 H): ExTRI2 (5 up, 0 down); PMID 26498180, 34965426
- CDC25C (cell division cycle 25C): NTNU Curated; PMID 21138961
- CTNNB1 (catenin beta 1): ExTRI2; PMID 30588241
- DDAH1 (dimethylarginine dimethylaminohydrolase 1): ExTRI2; PMID 20167924
- FBXO32 (F-box protein 32): ExTRI2 (2 up, 0 down); PMID 27480933
- FOS (Fos proto-oncogene, AP-1 transcription factor subunit): ExTRI2; PMID 35242280
- GCLC (glutamate-cysteine ligase catalytic subunit): ExTRI2, TRRUST, GOA, SIGNOR, GEREDB (6 up, 1 down); PMID 15378601, 9582278, 18057785, 16216223, 19193864
- GFAP (glial fibrillary acidic protein): ExTRI2; PMID 35242280
- GTSE1 (G2 and S-phase expressed 1): ExTRI2; PMID 32464546
- HIF1A (hypoxia inducible factor 1 subunit alpha): ExTRI2 (3 up, 0 down); PMID 16216223
- HMOX1 (heme oxygenase 1): ExTRI2; PMID 12716893, 33960390
- HSPA4 (heat shock protein family A (Hsp70) member 4): ExTRI2 (2 up, 0 down); PMID 12716893, 12805380
- LCN2 (lipocalin 2): ExTRI2; PMID 27477830
- MCAT (malonyl-CoA-acyl carrier protein transacylase): TRRUST, SIGNOR (3 up, 0 down); PMID 15378601
- MMP13 (matrix metallopeptidase 13): ExTRI2 (2 up, 0 down); PMID 28224461, 25854584
- MMP3 (matrix metallopeptidase 3): ExTRI2; PMID 28224461
- MT1A (metallothionein 1A): ExTRI2, TFactS, NTNU Curated (2 up, 0 down); PMID 11230134, 36613726
- MT1B (metallothionein 1B): ExTRI2 (2 up, 0 down); PMID 34564354
- MT1DP (metallothionein 1D, pseudogene): ExTRI2; PMID 30027041
- MT1F (metallothionein 1F): ExTRI2 (2 up, 0 down); PMID 34564354
- MT1G (metallothionein 1G): ExTRI2 (2 up, 0 down); PMID 34564354
- MT1H (metallothionein 1H): ExTRI2 (3 up, 0 down); PMID 34564354, 30027041
- MT1X (metallothionein 1X): ExTRI2 (4 up, 0 down); PMID 11746217, 31953609, 22917840, 36233302
- MT2A (metallothionein 2A): ExTRI2, GEREDB (5 up, 0 down); PMID 9084098, 11746217, 17363595, 11306562, 18057785, 36613726, 12716893
- NDRG1 (N-myc downstream regulated 1): ExTRI2, GEREDB; PMID 16221973
- NFE2L2 (NFE2 like bZIP transcription factor 2): ExTRI2 (3 up, 0 down); PMID 37182554
- PGF (placental growth factor): ExTRI2, TRRUST (10 up, 1 down); PMID 19956853, 16164411, 19022893, 11289150, 15318808, 25493652, 29743241, 37128643
- PIGF (phosphatidylinositol glycan anchor biosynthesis class F): ExTRI2 (2 up, 0 down); PMID 15318808, 11289150
- PPARA (peroxisome proliferator activated receptor alpha): ExTRI2; PMID 29912588
- PRNP (prion protein (Kanno blood group)): ExTRI2, TRRUST (3 up, 0 down); PMID 18990686
- SLC30A1 (solute carrier family 30 member 1): ExTRI2, NTNU Curated (6 up, 1 down); PMID 12716893, 10952993, 17308060, 29771714, 26824222, 21883094, 18057785, 25618524 and 6 more
- SLC39A8 (solute carrier family 39 member 8): ExTRI2; PMID 26241779
- SLC40A1 (solute carrier family 40 member 1): ExTRI2 (3 up, 0 down); PMID 31320750, 20688958
- SLC8A1 (solute carrier family 8 member A1): ExTRI2 (3 up, 0 down); PMID 33931586, 37524689
- SNAI2 (snail family transcriptional repressor 2): ExTRI2; PMID 30588241
- SOD1 (superoxide dismutase 1): ExTRI2, TRRUST, SIGNOR, GEREDB (3 up, 0 down); PMID 15378601
- TNFRSF6B (TNF receptor superfamily member 6b): ExTRI2 (2 up, 0 down); PMID 31966445
- XAF1 (XIAP associated factor 1): ExTRI2; PMID 28507149

Repressed targets (9):
- TGM2 (transglutaminase 2): ExTRI2; PMID 15284217
- DNMT1 (DNA methyltransferase 1): ExTRI2, NTNU Curated (3 up, 1 down); PMID 22362755
- KLF4 (KLF transcription factor 4): ExTRI2 (1 up, 1 down); PMID 30588241, 15864330
- KRT7 (keratin 7): ExTRI2; PMID 30588241
- TGFB1 (transforming growth factor beta 1): ExTRI2; PMID 15284217
- SLC39A10 (solute carrier family 39 member 10): ExTRI2, GEREDB, NTNU Curated (0 up, 9 down); PMID 16221973, 21738690
- SLC2A1 (solute carrier family 2 member 1): ExTRI2; PMID 16216223
- HSPA1A (heat shock protein family A (Hsp70) member 1A): ExTRI2, GEREDB (0 up, 2 down); PMID 16460681
- CDH1 (cadherin 1): ExTRI2; PMID 30588241

Targets with no sign in the literature, given a positive sign by the database's default rules (29):
- ACO1 (aconitase 1): ExTRI2, TRRUST; PMID 16886906
- AKR1C2 (aldo-keto reductase family 1 member C2): ExTRI2; PMID 33960390
- ATF3 (activating transcription factor 3): ExTRI2; PMID 33960390
- CFB (complement factor B): ExTRI2; PMID 15864330
- CLU (clusterin): ExTRI2; PMID 33960390
- CSRP1 (cysteine and glycine rich protein 1): ExTRI2; PMID 16221973
- EPAS1 (endothelial PAS domain protein 1): ExTRI2; PMID 26241779
- GDF15 (growth differentiation factor 15): ExTRI2; PMID 33960390
- GDNF (glial cell derived neurotrophic factor): ExTRI2; PMID 33295246
- GSS (glutathione synthetase): ExTRI2; PMID 19915175
- HAMP (hepcidin antimicrobial peptide): ExTRI2, GEREDB; PMID 20026331, 33247551
- HAVCR1 (hepatitis A virus cellular receptor 1): ExTRI2; PMID 15864330
- HCN2 (hyperpolarization activated cyclic nucleotide gated potassium and sodium channel 2): ExTRI2; PMID 29387450
- MAFG (MAF bZIP transcription factor G): ExTRI2; PMID 33960390
- MAP1A (microtubule associated protein 1A): ExTRI2; PMID 33960390
- MSH6 (mutS homolog 6): ExTRI2; PMID 11746986
- MT3 (metallothionein 3): ExTRI2; PMID 21303554
- MVB12A (multivesicular body subunit 12A): ExTRI2; PMID 15864330
- OTUD6B (OTU deubiquitinase 6B): ExTRI2; PMID 32952848
- RPS25 (ribosomal protein S25): ExTRI2; PMID 11741912
- SESN2 (sestrin 2): ExTRI2; PMID 33960390
- SLC25A3 (solute carrier family 25 member 3): ExTRI2; PMID 36438658
- SLC30A2 (solute carrier family 30 member 2): ExTRI2; PMID 20133611
- SLC39A1 (solute carrier family 39 member 1): ExTRI2; PMID 25162517
- SLC39A11 (solute carrier family 39 member 11): ExTRI2; PMID 23643525
- SLC39A14 (solute carrier family 39 member 14): ExTRI2; PMID 38221603
- SNCB (synuclein beta): ExTRI2, TRRUST; PMID 21386983
- SOCS3 (suppressor of cytokine signaling 3): ExTRI2; PMID 23026491
- UBC (ubiquitin C): ExTRI2; PMID 33960390

Regulator: MTF1 (metal regulatory transcription factor 1)
